Pathway figure: Cost-Effectiveness Analysis of Biomarkers for Risk Prediction in Atrial Fibrillation
Paper: A Cost-Effectiveness Analysis of Biomarkers for Risk Prediction in Atrial Fibrillation. Gisèle Nakhlé, et al. Mol Diagn Ther. 2023 Jan 31 ;27(3):383-394. PMC9888735, F1

Caption: Model diagram. AF atrial fibrillation, ICH intracranial hemorrhage, IS ischemic stroke, MB major bleed, MI myocardial infarction, SE systemic embolism. Decision node—branches represent strategies; Markov node—branches are health states; Chance node—splits pathway into branches; Terminal node: endpoint for pathway or cycle
